Reaction: sn-Glycerol 3-phosphate + Palmitoyl-CoA <-> Coenzyme A + 1-Palmitoylglycerol 3-phosphate (SABIO-RK)

Escherichia coli: glycerol-3-phosphate O-acyltransferase (EC 2.3.1.15), plsB (P0A7A7). Source: Analysis of amino acid motifs diagnostic for the sn-glycerol-3-phosphate acyltransferase reaction (PMID 10231527).
  Palmitoyl-CoA + sn-Glycerol 3-phosphate => 1-Palmitoylglycerol 3-phosphate + Coenzyme A; rate law Michaelis-Menten; recombinant; pH 8.5, 25 °C; concentration(unknown compound) 0.05 to 0.15 mg/ml, concentration(sn-Glycerol 3-phosphate) 1.5e-05 to 0.0001 M, Vmax 2.183e-07 mol s^-1 g^-1, concentration(Palmitoyl-CoA) 5e-05 M, Km(sn-Glycerol 3-phosphate) 4.9e-05 M
  sn-Glycerol 3-phosphate + Palmitoyl-CoA => Coenzyme A + 1-Palmitoylglycerol 3-phosphate; Vmax 4.833e-08 mol s^-1 g^-1, Km(sn-Glycerol 3-phosphate) 6.5e-05 M, concentration(Palmitoyl-CoA) 5e-05 M, concentration(Enzyme) 0.05 to 0.15 mg/ml, concentration(sn-Glycerol 3-phosphate) 2e-05 to 0.00013 M
  sn-Glycerol 3-phosphate + Palmitoyl-CoA => Coenzyme A + 1-Palmitoylglycerol 3-phosphate; concentration(Enzyme) 0.05 to 0.15 mg/ml, concentration(sn-Glycerol 3-phosphate) 1e-05 to 7e-05 M, Km(sn-Glycerol 3-phosphate) 3.5e-05 M, concentration(Palmitoyl-CoA) 5e-05 M, Vmax 1.983e-07 mol s^-1 g^-1
  sn-Glycerol 3-phosphate + Palmitoyl-CoA => 1-Palmitoylglycerol 3-phosphate + Coenzyme A; Km(sn-Glycerol 3-phosphate) 9.5e-05 M, concentration(Palmitoyl-CoA) 5e-05 M, concentration(sn-Glycerol 3-phosphate) 2.8e-05 to 0.00019 M, concentration(Enzyme) 0.05 to 0.15 mg/ml, Vmax 5e-09 mol s^-1 g^-1
  Palmitoyl-CoA + sn-Glycerol 3-phosphate => Coenzyme A + 1-Palmitoylglycerol 3-phosphate; Vmax 1.833e-08 mol s^-1 g^-1, Km(sn-Glycerol 3-phosphate) 0.000152 M, concentration(Palmitoyl-CoA) 5e-05 M, concentration(Enzyme) 0.05 to 0.15 mg/ml, concentration(sn-Glycerol 3-phosphate) 4.5e-05 to 0.000305 M
  Palmitoyl-CoA + sn-Glycerol 3-phosphate => 1-Palmitoylglycerol 3-phosphate + Coenzyme A; concentration(Enzyme) 0.05 to 0.15 mg/ml, concentration(sn-Glycerol 3-phosphate) 1.5e-05 to 0.000102 M, concentration(Palmitoyl-CoA) 5e-05 M, Km(sn-Glycerol 3-phosphate) 5.1e-05 M, Vmax 2.167e-08 mol s^-1 g^-1
  Palmitoyl-CoA + sn-Glycerol 3-phosphate => Coenzyme A + 1-Palmitoylglycerol 3-phosphate; Km(sn-Glycerol 3-phosphate) 0.00064 M, concentration(sn-Glycerol 3-phosphate) 190 to 1280, concentration(Enzyme) 0.05 to 0.15 mg/ml, concentration(Palmitoyl-CoA) 5e-05 M, Vmax 3.333e-08 mol s^-1 g^-1
  sn-Glycerol 3-phosphate + Palmitoyl-CoA => Coenzyme A + 1-Palmitoylglycerol 3-phosphate; concentration(sn-Glycerol 3-phosphate) 6e-06 to 4.2e-05 M, concentration(Enzyme) 0.05 to 0.15 mg/ml, Vmax 1.367e-07 mol s^-1 g^-1, Km(sn-Glycerol 3-phosphate) 2.1e-05 M, concentration(Palmitoyl-CoA) 5e-05 M
  sn-Glycerol 3-phosphate + Palmitoyl-CoA => Coenzyme A + 1-Palmitoylglycerol 3-phosphate; concentration(Palmitoyl-CoA) 5e-05 M, concentration(Enzyme) 0.05 to 0.15 mg/ml, Km(sn-Glycerol 3-phosphate) 0.000288 M, concentration(sn-Glycerol 3-phosphate) 8.6e-05 to 0.00058 M, Vmax 1.5e-08 mol s^-1 g^-1
  sn-Glycerol 3-phosphate + Palmitoyl-CoA => Coenzyme A + 1-Palmitoylglycerol 3-phosphate; concentration(Enzyme) 0.05 to 0.15 mg/ml, concentration(Palmitoyl-CoA) 5e-05 M, concentration(sn-Glycerol 3-phosphate) 1.5e-05 to 0.000102 M, Vmax 5e-09 mol s^-1 g^-1, Km(sn-Glycerol 3-phosphate) 5.1e-05 M
  Palmitoyl-CoA + sn-Glycerol 3-phosphate => Coenzyme A + 1-Palmitoylglycerol 3-phosphate; concentration(Enzyme) 0.05 to 0.15 mg/ml, Km(sn-Glycerol 3-phosphate) 2.9e-05 M, Vmax 1.217e-07 mol s^-1 g^-1, concentration(Palmitoyl-CoA) 5e-05 M, concentration(sn-Glycerol 3-phosphate) 8e-06 to 6e-05 M
  sn-Glycerol 3-phosphate + Palmitoyl-CoA => Coenzyme A + 1-Palmitoylglycerol 3-phosphate; concentration(Palmitoyl-CoA) 5e-05 M, Km(sn-Glycerol 3-phosphate) 0.00016 M, Vmax 6.167e-08 mol s^-1 g^-1, concentration(sn-Glycerol 3-phosphate) 4.8e-05 to 0.00032 M, concentration(Enzyme) 0.05 to 0.15 mg/ml
  sn-Glycerol 3-phosphate + Palmitoyl-CoA => Coenzyme A + 1-Palmitoylglycerol 3-phosphate; concentration(Enzyme) 0.05 to 0.15 mg/ml, Vmax 2.167e-08 mol s^-1 g^-1, Km(sn-Glycerol 3-phosphate) 7.7e-05 M, concentration(sn-Glycerol 3-phosphate) 2.3e-05 to 0.00016 M, concentration(Palmitoyl-CoA) 5e-05 M
  Palmitoyl-CoA + sn-Glycerol 3-phosphate => Coenzyme A + 1-Palmitoylglycerol 3-phosphate; concentration(Palmitoyl-CoA) 5e-05 M, concentration(Enzyme) 0.05 to 0.15 mg/ml, concentration(sn-Glycerol 3-phosphate) 120 to 815, Vmax 1.667e-09 mol s^-1 g^-1, Km(sn-Glycerol 3-phosphate) 0.000407 M
  sn-Glycerol 3-phosphate + Palmitoyl-CoA => 1-Palmitoylglycerol 3-phosphate + Coenzyme A; rate law Michaelis-Menten; pH 8.5, 25 °C; concentration(Palmitoyl-CoA) 5e-05 M, concentration(sn-Glycerol 3-phosphate) 1e-05 to 6.5e-05 M, Vmax 1.4e-07 mol s^-1 g^-1, Km(sn-Glycerol 3-phosphate) 3.2e-05 M, concentration(unknown compound) 0.05 to 0.15 mg/ml
Escherichia coli: glycerol-3-phosphate O-acyltransferase (EC 2.3.1.15), plsB (P0A7A7). Source: Mutants of Escherichia coli defective in membrane phospholipid synthesis. Properties of wild type and Km defective sn-glycerol-3-phosphate acyltransferase activities (PMID 240816).
  Palmitoyl-CoA + sn-Glycerol 3-phosphate => 1-Palmitoylglycerol 3-phosphate + Coenzyme A; rate law Michaelis-Menten; pH 8.5, 25 °C; concentration(sn-Glycerol 3-phosphate) 0.0004 M, concentration(Palmitoyl-CoA) 5e-05 M, Km(sn-Glycerol 3-phosphate) 9e-05 M, concentration(unknown compound) 0.375 mg/ml
  Palmitoyl-CoA + sn-Glycerol 3-phosphate => 1-Palmitoylglycerol 3-phosphate + Coenzyme A; concentration(Enzyme) 0.375 mg/ml, concentration(Palmitoyl-CoA) 5e-05 M, Km(sn-Glycerol 3-phosphate) 0.00125 M, concentration(sn-Glycerol 3-phosphate) 0.0004 M
  Palmitoyl-CoA + sn-Glycerol 3-phosphate => 1-Palmitoylglycerol 3-phosphate + Coenzyme A; Km(sn-Glycerol 3-phosphate) 0.00125 M, concentration(Enzyme) 0.375 mg/ml, concentration(sn-Glycerol 3-phosphate) 0.0004 M, concentration(Palmitoyl-CoA) 5e-05 M
  sn-Glycerol 3-phosphate + Palmitoyl-CoA => Coenzyme A + 1-Palmitoylglycerol 3-phosphate; concentration(Enzyme) 0.375 mg/ml, concentration(Palmitoyl-CoA) 5e-05 M, concentration(sn-Glycerol 3-phosphate) 0.0004 M, Km(sn-Glycerol 3-phosphate) 0.00105 M
  Palmitoyl-CoA + sn-Glycerol 3-phosphate => Coenzyme A + 1-Palmitoylglycerol 3-phosphate; concentration(sn-Glycerol 3-phosphate) 0.0004 M, concentration(Palmitoyl-CoA) 5e-05 M, Km(sn-Glycerol 3-phosphate) 0.00105 M, concentration(Enzyme) 0.375 mg/ml
  Palmitoyl-CoA + sn-Glycerol 3-phosphate => 1-Palmitoylglycerol 3-phosphate + Coenzyme A; concentration(Enzyme) 0.375 mg/ml, concentration(Palmitoyl-CoA) 5e-05 M, Km(sn-Glycerol 3-phosphate) 0.000835 M, concentration(sn-Glycerol 3-phosphate) 0.0004 M
  Palmitoyl-CoA + sn-Glycerol 3-phosphate => 1-Palmitoylglycerol 3-phosphate + Coenzyme A; concentration(Palmitoyl-CoA) 5e-05 M, concentration(sn-Glycerol 3-phosphate) 0.0004 M, concentration(Enzyme) 0.375 mg/ml, Km(sn-Glycerol 3-phosphate) 0.00105 M
  Palmitoyl-CoA + sn-Glycerol 3-phosphate => 1-Palmitoylglycerol 3-phosphate + Coenzyme A; concentration(Palmitoyl-CoA) 5e-05 M, concentration(Enzyme) 0.375 mg/ml, Km(sn-Glycerol 3-phosphate) 0.00085 M, concentration(sn-Glycerol 3-phosphate) 0.0004 M
  sn-Glycerol 3-phosphate + Palmitoyl-CoA => Coenzyme A + 1-Palmitoylglycerol 3-phosphate; concentration(Enzyme) 0.375 mg/ml, concentration(sn-Glycerol 3-phosphate) 0.0004 M, concentration(Palmitoyl-CoA) 5e-05 M, Km(sn-Glycerol 3-phosphate) 0.00085 M
  Palmitoyl-CoA + sn-Glycerol 3-phosphate => Coenzyme A + 1-Palmitoylglycerol 3-phosphate; Km(sn-Glycerol 3-phosphate) 0.0009 M, concentration(Palmitoyl-CoA) 5e-05 M, concentration(sn-Glycerol 3-phosphate) 0.0004 M, concentration(Enzyme) 0.375 mg/ml
  sn-Glycerol 3-phosphate + Palmitoyl-CoA => 1-Palmitoylglycerol 3-phosphate + Coenzyme A; Km(sn-Glycerol 3-phosphate) 0.000125 M, concentration(Palmitoyl-CoA) 5e-05 M, concentration(sn-Glycerol 3-phosphate) 0.0004 M, concentration(Enzyme) 0.375 mg/ml
  sn-Glycerol 3-phosphate + Palmitoyl-CoA => 1-Palmitoylglycerol 3-phosphate + Coenzyme A; concentration(Enzyme) 0.375 mg/ml, concentration(Palmitoyl-CoA) 5e-05 M, Km(sn-Glycerol 3-phosphate) 7.5e-05 M, concentration(sn-Glycerol 3-phosphate) 0.0004 M
  sn-Glycerol 3-phosphate + Palmitoyl-CoA => Coenzyme A + 1-Palmitoylglycerol 3-phosphate; concentration(sn-Glycerol 3-phosphate) 0.0004 M, concentration(Enzyme) 0.375 mg/ml, Km(sn-Glycerol 3-phosphate) 0.0001 M, concentration(Palmitoyl-CoA) 5e-05 M
  sn-Glycerol 3-phosphate + Palmitoyl-CoA => 1-Palmitoylglycerol 3-phosphate + Coenzyme A; concentration(Palmitoyl-CoA) 5e-05 M, Km(sn-Glycerol 3-phosphate) 0.00015 M, concentration(sn-Glycerol 3-phosphate) 0.0004 M, concentration(Enzyme) 0.375 mg/ml
  Palmitoyl-CoA + sn-Glycerol 3-phosphate => 1-Palmitoylglycerol 3-phosphate + Coenzyme A; concentration(Enzyme) 0.375 mg/ml, Km(sn-Glycerol 3-phosphate) 0.001 M, concentration(Palmitoyl-CoA) 5e-05 M, concentration(sn-Glycerol 3-phosphate) 0.0004 M
Mus musculus: glycerol-3-phosphate O-acyltransferase (EC 2.3.1.15), Gpam (Q61586). Source: Insulin activates glycerol-3-phosphate acyltransferase (de novo phosphatidic acid synthesis) through a phospholipid-derived mediator. Apparent involvement of Gi alpha and activation of a phospholipase C (PMID 2176832).
  Palmitoyl-CoA + sn-Glycerol 3-phosphate => Coenzyme A + 1-Palmitoylglycerol 3-phosphate; tissue myocyte; rate law Michaelis-Menten; pH 7.4, 37 °C; concentration(sn-Glycerol 3-phosphate) 0 to 0.0001 M, Km(sn-Glycerol 3-phosphate) 0.00081 ± 9e-05 M, Vmax 5e-07 mol s^-1 g^-1, concentration(Palmitoyl-CoA) 0.000136 M
  sn-Glycerol 3-phosphate + Palmitoyl-CoA => Coenzyme A + 1-Palmitoylglycerol 3-phosphate; tissue myocyte; rate law Michaelis-Menten; pH 7.4, 37 °C; Km(sn-Glycerol 3-phosphate) 0.00051 ± 0.00013 M, concentration(Palmitoyl-CoA) 0.000136 M, concentration(sn-Glycerol 3-phosphate) 0 to 0.0001 M, Vmax 5e-07 mol s^-1 g^-1
Rattus norvegicus: glycerol-3-phosphate O-acyltransferase (EC 2.3.1.15), Gpam (P97564). Source: Purification and characterization of glycerophosphate acyltransferase from rat liver mitochondria (PMID 7961630).
  Palmitoyl-CoA + sn-Glycerol 3-phosphate => 1-Palmitoylglycerol 3-phosphate + Coenzyme A; tissue liver; rate law Michaelis-Menten; pH 7.5, 37 °C; Km(Palmitoyl-CoA) 3.1e-06 M, concentration(Palmitoyl-CoA) 2e-06 to 5e-05 M, Vmax 2.783e-06 mol s^-1 g^-1, concentration(sn-Glycerol 3-phosphate) 0.002 M
  Palmitoyl-CoA + sn-Glycerol 3-phosphate => Coenzyme A + 1-Palmitoylglycerol 3-phosphate; tissue liver; rate law Michaelis-Menten; pH 7.5, 37 °C; concentration(Palmitoyl-CoA) 2e-05 M, Vmax 1.183e-06 mol s^-1 g^-1, concentration(sn-Glycerol 3-phosphate) 0.00025 to 0.002 M, Km(sn-Glycerol 3-phosphate) 0.00046 M
  sn-Glycerol 3-phosphate + Palmitoyl-CoA => Coenzyme A + 1-Palmitoylglycerol 3-phosphate; tissue liver; rate law Michaelis-Menten; pH 7.5, 37 °C; concentration(Palmitoyl-CoA) 2e-06 to 5e-05 M, concentration(sn-Glycerol 3-phosphate) 0.002 M, Vmax 9.167e-07 mol s^-1 g^-1, Km(Palmitoyl-CoA) 6.7e-06 M
  sn-Glycerol 3-phosphate + Palmitoyl-CoA => 1-Palmitoylglycerol 3-phosphate + Coenzyme A; tissue liver; rate law Michaelis-Menten; pH 7.5, 37 °C; concentration(sn-Glycerol 3-phosphate) 0.00025 to 0.002 M, Km(sn-Glycerol 3-phosphate) 0.00093 M, Vmax 9e-07 mol s^-1 g^-1, concentration(Palmitoyl-CoA) 2e-05 M
  sn-Glycerol 3-phosphate + Palmitoyl-CoA => 1-Palmitoylglycerol 3-phosphate + Coenzyme A; tissue liver; rate law Michaelis-Menten; pH 7.5, 37 °C; concentration(Palmitoyl-CoA) 2e-06 to 5e-05 M, Km(Palmitoyl-CoA) 5.9e-06 M, Vmax 9.833e-07 mol s^-1 g^-1, concentration(sn-Glycerol 3-phosphate) 0.002 M
  Palmitoyl-CoA + sn-Glycerol 3-phosphate => 1-Palmitoylglycerol 3-phosphate + Coenzyme A; tissue liver; rate law Michaelis-Menten; pH 7.5, 37 °C; Km(sn-Glycerol 3-phosphate) 0.00082 M, Vmax 1.133e-06 mol s^-1 g^-1, concentration(Palmitoyl-CoA) 2e-05 M, concentration(sn-Glycerol 3-phosphate) 0.00025 to 0.002 M
Saccharomyces cerevisiae: glycerol-3-phosphate O-acyltransferase (EC 2.3.1.15), SCT1 (P32784), GPT2 (P36148). Source: The acyl dihydroxyacetone phosphate pathway enzymes for glycerolipid biosynthesis are present in the yeast Saccharomyces cerevisiae (PMID 1512203).
  Palmitoyl-CoA + sn-Glycerol 3-phosphate => Coenzyme A + 1-Palmitoylglycerol 3-phosphate; rate law Michaelis-Menten; pH 7.5, 30 °C; Vmax 2.1e-07 mol s^-1 g^-1, concentration(sn-Glycerol 3-phosphate) 0 to 0.002 M, concentration(Palmitoyl-CoA) 8e-05 M, Km(sn-Glycerol 3-phosphate) 0.00028 M